Data on one enzyme class from the literature (BRENDA) (part 9 of 11)
Reaction: alpha,alpha-trehalose + H2O = beta-D-glucose + alpha-D-glucose

pH optimum:
- acid pH optimum; Medicago sativa [Wolska-Mitaszko 2005]
- 3.3; Termitoidae [Jin 2009]
- 3.5 (a minor activity maximum at pH 3.5 and a major activity maximum at pH 6.5); Apis mellifera [Talbot 1975]
- 3.9 (acid trehalase); Phaseolus vulgaris [Garcia 2005]
- 4; Saccharomyces cerevisiae [Alizadeh 1996]
- 4 (recombinant enzyme); Sulfolobus acidocaldarius [Lee 2018]
- 4-5 (V-trehalase, at 40 mM trehalose); Saccharomyces cerevisiae [Londesborough 1984]
- 4.3 (intestinal acid trehalase); Ascaris suum [Dmitryjuk 2005]
- 4.4; Trichoderma reesei [Vijayakumar 1978]
- 4.5; Saccharomyces cerevisiae, Rhizopus microsporus var. rhizopodiformis, Candida albicans [Mittenbuehler 1988, de Aquino 2005, Sanchez-Fresneda 2009]
- 4.5 (Ath1); Saccharomyces cerevisiae [He 2009]
- 4.5 (acid trehalase); Mycothermus thermophilus, [Humicola] grisea var. thermoidea [Lucio-Eterovic 2005a]
- 4.5 (assay at); Nakaseomyces glabratus [Van Ende 2021]
- 4.5-4.9; Blastobotrys adeninivorans [Buettner 1992]
- 4.5-5; Thermomyces lanuginosus, Candida albicans [Bharadwaj 1999, Maicas 2016]
- 4.5-5.3; Frankia sp. [Lopez 1985]
- 4.6; Schizosaccharomyces pombe [Vicente-Soler 2007]
- 4.7 (acetate buffer); Rattus norvegicus [Nakano 1977]
- 4.9; Ascaris suum [Dmitryjuk 2003]
- 5; Saccharomyces cerevisiae, Lentinula edodes, Enterobacter cloacae [Biswas 1996, Murata 2001, Adhav 2019]
- 5 (muscle acid trehalase); Ascaris suum [Dmitryjuk 2005]
- 5-5.5; Neurospora crassa, Cicer arietinum [Bharadwaj 1999, Kord 2013]
- 5.3; Tenebrio molitor [Gomez 2013]
- 5.5; Dictyostelium discoideum, Saccharomyces cerevisiae, Bombyx mori, Lobosphaera sp., Metarhizium anisopliae, Rhodnius prolixus, Trichocladium griseum [Killick 1983, Kelly 1976, Van Solingen 1975, Egorova 1991, Nakano 1994, Zhao 2006, Santos 2012, Cardello 1994]
- 5.5 (immobilized enzyme); Escherichia coli [Martins 2006]
- 5.5 (recombinant protein with N-terminal His-tag); Bombyx mori [Ujita 2011]
- 5.5 (soluble trehalase P II); Bombyx mori [Huang 2006]
- 5.5-5.7; Rattus norvegicus [Sasajima 1975]
- 5.5-6; Oryctolagus cuniculus, Escherichia coli [Galand 1984, Sakaguchi 2020]
- 5.6; Rhodotorula mucilaginosa [Mansure 1992]
- 5.6 (sodium acetate buffer); Trichocladium griseum [Zimmermann 1990]
- 5.7 (phosphate buffer or histidine buffer); Rattus norvegicus [Nakano 1977]
- 5.8-6; Sus scrofa [Yoneyama 1987]
- 5.8-6 (phosphate buffer); Oryctolagus cuniculus [Nakano 1985]
- 6; Oryctolagus cuniculus, Escherichia coli, Helicoverpa armigera [Morin 1987, Horlacher 1996, Adhav 2018, Ai 2018b]
- 6 (assay at); Tenebrio molitor, Spodoptera frugiperda, Musca domestica, Diatraea saccharalis, Candida albicans [Silva 2006, Pedreno 2004]
- 6 (both isoforms); Mycothermus thermophilus [Kadowaki 1996b]
- 6 (extracellular and intracellular enzyme); Mycothermus thermophilus [Kadowaki 1996a]
- 6 (mutant enzyme Y227H/R442G); Zunongwangia sp. [Cheng 2016]
- 6 (recombinant enzyme); Metarhizium anisopliae [Liu 2007]
- 6-6.8; Saccharomyces cerevisiae [Yarar 2000]
- 6.5; Thermochaetoides thermophila, Rhodothermus marinus, Chironomus riparius [De Almeida 1999, Jorge 2007, Forcella 2010]
- 6.5 (a minor activity maximum at pH 3.5 and a major activity maximum at pH 6.5); Apis mellifera [Talbot 1975]
- 6.5 (mutant enzyme R442G); Zunongwangia sp. [Cheng 2016]
- 6.5 (mutant enzyme Y227H); Zunongwangia sp. [Cheng 2016]
- 6.5 (neutral trehalase); Mycothermus thermophilus, [Humicola] grisea var. thermoidea [Lucio-Eterovic 2005a]
- 6.5 (soluble trehalase P I); Bombyx mori [Huang 2006]
- 6.5 (wild type enzyme); Zunongwangia sp. [Cheng 2016]
- 6.5-7; Candida albicans [Sanchez-Fresneda 2009]
- 6.7; Apis mellifera [Lee 2001]
- 6.7 (assay at); Apis mellifera [Mori 2009]
- 6.7 (at 40 mM trehalose, C-trehalase); Saccharomyces cerevisiae [Londesborough 1984]
- 6.8-7; Saccharomyces cerevisiae [Maicas 2016]
- 7; Spodoptera frugiperda, Neurospora crassa, Beauveria bassiana, Cyberlindnera jadinii, Saccharomyces cerevisiae [Silva 2004, de Almeida 2009, Liu 2011, Lahiri 2012, Sakaguchi 2020]
- 7 (about, neutral pH optimum); Saccharomyces cerevisiae [Sakaguchi 2020]
- 7.1; Saccharomyces cerevisiae, Mycolicibacterium smegmatis [Jules 2008, Carroll 2007]
- 7.4 (assay at); Nilaparvata lugens [Gu 2009]
- 7.4 (reproductive system alkaline trehalase); Ascaris suum [Dmitryjuk 2005]
- 7.5 (assay at); Nostoc punctiforme [Yoshida 2009]
- 7.8-8.1; Halorhodospira halochloris [Herzog 1990]

pH range:
- 2.6-7.9 (pH 3.2: about 45% of maximal activity, pH 6.9: about 40% of maximal activity); Ascaris suum [Dmitryjuk 2003]
- 3-4.5 (activity range); Termitoidae [Jin 2009]
- 3-5 (pH 3.0: about 50% of maximal activity, pH 5.0: about 40% of maximal activity, recombinant enzyme); Sulfolobus acidocaldarius [Lee 2018]
- 3-7 (pH 3.0: about 70% of maximal activity, pH 7.0: about 85% of maximal activity); Galleria mellonella [Kalf 1958]
- 3.2-7 (pH 3.2: about 50% of maximal activity, pH 7.0: about 60% of maximal activity); Rattus norvegicus [Sasajima 1975]
- 3.5-6 (pH 3.5: about 75% of maximal activity, pH 6.0: about 80% of maximal activity); Frankia sp. [Lopez 1985]
- 3.6-6.6; Phaseolus vulgaris [Garcia 2005]
- 4-7 (pH 4.0: about 90% of maximal activity, pH 7.0: about 30% of maximal activity); Helicoverpa armigera [Ai 2018b]
- 4-7.5 (pH 4.0: about 35% of maximal activity, pH 7.5: about 30% of maximal activity); Trichocladium griseum [Zimmermann 1990]
- 4-8.5 (90% of maximal activity at pH 6.0, maximal activity at pH 7.0); Spodoptera frugiperda [Silva 2004]
- 4.5 (at pH 4.5, enzyme is neither activated by calcium nor inhibited by EDTA or ATP.); Mycothermus thermophilus, Trichocladium griseum [Lucio-Eterovic 2005b]
- 4.5-7; Mycothermus thermophilus, [Humicola] grisea var. thermoidea, Metarhizium anisopliae [Lucio-Eterovic 2005a, Zhao 2006]
- 4.5-7.5 (recombinant enzyme); Metarhizium anisopliae [Liu 2007]
- 4.5-9 (no activity at pH values less than 4.5 or more than 9.0); Cyberlindnera jadinii [Lahiri 2012]
- 4.8-8.5 (pH 4.9: about 50% of maximal activity, pH 8.5: about 40% of maximal activity); Apis mellifera [Lee 2001]
- 5-8 (retains more than 60% of the original activity in a pH range of 5.0-8.0, wild type enzyme, mutant enzyme Y227H/R442G, mutant enzyme Y227H, mutant enzyme R442G); Zunongwangia sp. [Cheng 2016]
- 6.5 (at p-h 6.5, enzyme is activated by calcium and inhibited by ATP); Mycothermus thermophilus, Trichocladium griseum [Lucio-Eterovic 2005b]

Temperature optimum:
- the acid trehalase shows a higher temperature optimum than the neutral trehalase; Thermochaetoides thermophila [Lucio-Eterovic 2005a]
- 30 °C; Rhodotorula mucilaginosa, Saccharomyces cerevisiae, Metarhizium anisopliae, Neurospora crassa, Cyberlindnera jadinii [Mansure 1992, Yarar 2000, Zhao 2006, de Almeida 2009, Lahiri 2012, Maicas 2016]
- 30 °C (assay at); Tenebrio molitor, Spodoptera frugiperda, Musca domestica, Diatraea saccharalis, Candida albicans, Nakaseomyces glabratus [Silva 2006, Silva 2004, Pedreno 2004, Van Ende 2021]
- 30 °C (recombinant enzyme); Metarhizium anisopliae [Liu 2007]
- 30-35 °C; Saccharomyces cerevisiae [Jules 2008]
- 35 °C (assay at); Apis mellifera [Mori 2009]
- 37 °C; Termitoidae [Jin 2009]
- 37 °C (assay at); Phaseolus vulgaris, Nostoc punctiforme, Nilaparvata lugens [Garcia 2005, Yoshida 2009, Gu 2009]
- 40 °C; Halorhodospira halochloris, Ascaris suum, Lentinula edodes, Candida albicans [Herzog 1990, Dmitryjuk 2003, Murata 2001, Maicas 2016]
- 40-45 °C; Saccharomyces cerevisiae [Biswas 1996]
- 40-45 °C (soluble trehalase P I); Bombyx mori [Huang 2006]
- 45 °C; Rhizopus microsporus var. rhizopodiformis [de Aquino 2005]
- 45 °C (muscle acid trehalase); Ascaris suum [Dmitryjuk 2005]
- 45-55 °C; Blastobotrys adeninivorans, Medicago sativa [Buettner 1992, Wolska-Mitaszko 2005]
- 50 °C; Neurospora crassa, Thermomyces lanuginosus, Dictyostelium discoideum [Bharadwaj 1999, Killick 1983]
- 50 °C (above 50°C, soluble trehalase P I); Bombyx mori [Huang 2006]
- 50 °C (immobilized enzyme); Escherichia coli [Martins 2006]
- 50 °C (wild type enzyme, mutant enzyme Y227H/R442G, mutant enzyme Y227H, mutant enzyme R442G); Zunongwangia sp. [Cheng 2016]
- 55; Helicoverpa armigera [Ai 2018a]
- 55 °C; Thermochaetoides thermophila, Beauveria bassiana, Enterobacter cloacae, Helicoverpa armigera [De Almeida 1999, Liu 2011, Adhav 2019, Adhav 2018, Ai 2018b]
- 55 °C (intestinal acid trehalase and reproductive system alkaline trehalase); Ascaris suum [Dmitryjuk 2005]
- 60 °C; Trichocladium griseum, Schizosaccharomyces pombe, Cicer arietinum [Zimmermann 1990, Vicente-Soler 2007, Kord 2013, Cardello 1994]
- 60 °C (extracellular enzyme); Mycothermus thermophilus [Kadowaki 1996a]
- 60 °C (extracellular isoform); Mycothermus thermophilus [Kadowaki 1996b]
- 60 °C (recombinant enzyme); Sulfolobus acidocaldarius [Lee 2018]
- 60 °C (the acid trehalase shows a higher temperature optimum than the neutral trehalase); Mycothermus thermophilus, [Humicola] grisea var. thermoidea [Lucio-Eterovic 2005a]
- 65 °C; Lobosphaera sp. [Nakano 1994]
- 65 °C (intracellular enzyme); Mycothermus thermophilus [Kadowaki 1996a]
- 65 °C (intracellular isoform); Mycothermus thermophilus [Kadowaki 1996b]
- 7 °C (recombinant enzyme); Apis mellifera [Lee 2007]
- 80-85 °C (native enzyme); Sulfolobus acidocaldarius [Lee 2018]
- 88 °C; Rhodothermus marinus [Jorge 2007]

Temperature range:
- 15-50 °C (recombinant enzyme); Metarhizium anisopliae [Liu 2007]
- 20-45 °C; Metarhizium anisopliae [Zhao 2006]
- 25-60 °C (40% of maximal activity at 25°C and 60°C); Termitoidae [Jin 2009]
- 25-75 °C; Phaseolus vulgaris [Garcia 2005]
- 30-50 °C (30°C: 80% of maximal activity, 50°C: 50% of maximal activity); Saccharomyces cerevisiae [Biswas 1996]
- 30-60 °C; [Humicola] grisea var. thermoidea [Lucio-Eterovic 2005a]
- 30-65 °C (30°C: about 65% of maximal activity, 65°C: about 40% of maximal activity); Ascaris suum [Dmitryjuk 2003]
- 35-65 °C (more than 50% activity between 35 and 65°C); Cicer arietinum [Kord 2013]
- 37-60 °C (37°C: about 60% of maximal activity, 60°C: about 90% of maximal activity); Helicoverpa armigera [Ai 2018b]
- 37-65 °C (37°C: about 40% of maximal activity, 65°C: about 70% of maximal activity); Helicoverpa armigera [Adhav 2018]
- 40-60 °C (more than 50% of their original activities in the temperature range of 40 to 60 °C, wild type enzyme, mutant enzyme Y227H/R442G, mutant enzyme Y227H, mutant enzyme R442G); Zunongwangia sp. [Cheng 2016]
- 40-75 °C (40°C: about 75% of maximal activity, 75°C: about 35% of maximal activity, recombinant enzyme); Sulfolobus acidocaldarius [Lee 2018]
- 40-75 °C (about 35% of maximal activity at 40°C and at 75°C); Trichocladium griseum [Zimmermann 1990]
- 50-60 °C (50°C: 39% of maximal activity, 60°C: 44% of maximal activity); Thermochaetoides thermophila [De Almeida 1999]

pI:
- 3.4 (isoelectric focusing, intracellular isoform); Mycothermus thermophilus [Kadowaki 1996b]
- 3.7 (isoelectric focusing, extracellular isoform); Mycothermus thermophilus [Kadowaki 1996b]
- 4 (electrofocusing); Trichocladium griseum [Cardello 1994]
- 4.2; Ascaris suum, Amanita muscaria [Dmitryjuk 2003, Wisser 2000]
- 4.7 (isoelectric focusing); Metarhizium anisopliae [Zhao 2006]
- 4.7 (native enzyme, isoelectric focusing); Metarhizium anisopliae [Liu 2007]
- 4.75 (SeTre-1, sequence calculation); Spodoptera exigua [Chen 2010]
- 4.9 (isoform Treh1, calculated from amino acid sequence); Spodoptera litura [Zou 2013]
- 4.9 (recombinant enzyme, isoelectric focusing); Metarhizium anisopliae [Liu 2007]
- 4.98 (calculated from sequence); Zunongwangia sp. [Cheng 2016]
- 5.02 (calculated from sequence); Helicoverpa armigera [Ai 2018b]
- 5.9 (isoform Treh2, calculated from amino acid sequence); Spodoptera litura [Zou 2013]
- 6 (calculated); Spodoptera exigua [Tang 2008]
- 6.7; Rhizopus microsporus var. rhizopodiformis [de Aquino 2005]
- calculated from sequence 5.02; Helicoverpa armigera [Ai 2018a]

pH stability:
- 3.5 (15 min, around 40% loss of activity); Saccharomyces cerevisiae [Biswas 1996]
- 3.5-8 (after incubation at pH values of 3.5-8.0 and 30°C for 1 h, all residual activities of reATM1 are over 80%); Metarhizium anisopliae [Liu 2007]
- 4-10 (30°C, stable in the range); Lentinula edodes [Murata 2001]
- 4-9 (5°C, 15 h, stable); Lobosphaera sp. [Nakano 1994]
- 4.5-12 (4°C, 24 h, stable); Apis mellifera [Lee 2001]
- 4.5-7 (37°C, 2 h, stable); Oryctolagus cuniculus [Galand 1984]
- 5 (more stable at pH 5.0 than at pH 4.0); Blastobotrys adeninivorans [Buettner 1992]
- 5-10.5 (recombinant enzyme); Apis mellifera [Lee 2007]
- 6.5-8 (the trehalase activity drops sharply at pH values of 6.5 and below, as well as at pH values of 8.0 and above); Mycolicibacterium smegmatis [Carroll 2007]
- 7 (15 min, around 40% loss of activity); Saccharomyces cerevisiae [Biswas 1996]

Thermal stability:
- addition of Ca2+ decreases stability, half-life at 65°C is diminished about 2fold; Thermochaetoides thermophila [De Almeida 1999]
- the acid trehalase is more thermostable than the neutral trehalase; Thermochaetoides thermophila, Mycothermus thermophilus, [Humicola] grisea var. thermoidea [Lucio-Eterovic 2005a]
- thermostability of recombinant enzyme is slightly reduced compared to native enzyme; Sulfolobus acidocaldarius [Lee 2018]
- 36 °C (90 min, 93.3% loss of activity of the enzyme from activated spores, 67% loss of activity of the enzyme from dormant spores); Phycomyces blakesleeanus [van Assche 1975]
- 40 °C (15 min, stable up to); Apis mellifera [Lee 2001]
- 40 °C (30 min, stable up to); Phaseolus vulgaris [Garcia 2005]
- 40 °C (half-life 2.5 min); Neurospora crassa [de Almeida 2009]
- 40 °C (recombinant enzyme, stable under incubation at 40°C or lower for 15 min); Apis mellifera [Lee 2007]
- 40 °C (stable up to); Lentinula edodes [Murata 2001]
- 45 °C (muscle acid trehalase, inactivation); Ascaris suum [Dmitryjuk 2005]
- 45-50 °C (5 min, stable); Dictyostelium discoideum [Killick 1983]
- 45-50 °C (loss of 40% activity, purified acid trehalase); Phaseolus vulgaris [Garcia 2005]
- 50 °C (1 h, stable, purified enzyme); Rhizopus microsporus var. rhizopodiformis [de Aquino 2005]
- 50 °C (15 min, about 35% of maximal activity); Apis mellifera [Lee 2001]
- 50 °C (15 min, stable); Ascaris suum [Dmitryjuk 2003]
- 50 °C (30 min, stable up to); Thermochaetoides thermophila [De Almeida 1999]
- 50 °C (half-life is 34 h); Trichoderma reesei [Vijayakumar 1978]
- 50 °C (rapid inactivation above); Bombyx mori [Egorova 1991]
- 50 °C (stable for at least 6 h); Neurospora crassa, Thermomyces lanuginosus [Bharadwaj 1999]
- 50 °C (stable up to); Oryctolagus cuniculus [Galand 1984]
- 50 °C (the enzyme is stable below 50°C, but it loses activity rapidly above 50°C); Metarhizium anisopliae [Liu 2007]
- 50 °C (the enzyme remains practically unaffected by 10 min treatment at 50°C); Schizosaccharomyces pombe [Vicente-Soler 2007]
- 55 °C (1 h, stable); Oryctolagus cuniculus [Morin 1987]
- 55 °C (15 min, about 25% of maximal activity); Apis mellifera [Lee 2001]
- 55 °C (5 min, 19% loss of activity); Dictyostelium discoideum [Killick 1983]
- 55 °C (activity decreases rapidly at 55°C or above); Metarhizium anisopliae [Zhao 2006]
- 55 °C (activity is drastically reduced above); Blastobotrys adeninivorans [Buettner 1992]
- 55 °C (intestinal acid trehalase, inactivation); Ascaris suum [Dmitryjuk 2005]
- 60 °C (15 min, 50% loss of activity); Ascaris suum [Dmitryjuk 2003]
- 60 °C (15 min, complete inactivation); Apis mellifera [Lee 2001]
- 60 °C (5 min, 72% loss of activity); Dictyostelium discoideum [Killick 1983]
- 60 °C (extracellular enzyme has a half-life of 3 min. Intracellular enzyme loses 20% of activity after 40 min when incubated without Ca2+, and is fully stable in presence of Ca2+); Mycothermus thermophilus [Kadowaki 1996a]
- 60 °C (half-life of purified enzyme is 1.3 min); Rhizopus microsporus var. rhizopodiformis [de Aquino 2005]
- 60 °C (half-life: 1.8 min); Trichoderma reesei [Vijayakumar 1978]
- 60 °C (nearly complete inactivation of purified acid trehalase); Phaseolus vulgaris [Garcia 2005]
- 60 °C (t1/2: 30 min, in presence of 1% v/v Triton t1/2 is 12 min); Oryctolagus cuniculus [Morin 1987]
- 62 °C (solubilized membrane-bound isozyme SfTre2, half-life is 10 min); Spodoptera frugiperda [Silva 2009]
- 62 °C (soluble isozyme SfTre1, completely stable); Spodoptera frugiperda [Silva 2009]
- 65 °C (10 min, pH 5.5, stable below); Lobosphaera sp. [Nakano 1994]
- 65 °C (15 min, almost complete inactivation); Ascaris suum [Dmitryjuk 2003]
- 65 °C (intracellular enzyme has a half-life of 4.5 min when incubated without Ca2+); Mycothermus thermophilus [Kadowaki 1996a]
- 65 °C (reproductive system alkaline trehalase is stable for at least 15 min); Ascaris suum [Dmitryjuk 2005]
- 70 °C (3 min, 90% loss of activity); Oryctolagus cuniculus [Galand 1984]
- 70 °C (half-life: 0.35 min); Trichoderma reesei [Vijayakumar 1978]
- 70 °C (no activity after 15 min at 70°C); Cyberlindnera jadinii [Lahiri 2012]
- 70-90 °C (the enzyme exhibits approximately a half-life of 6 h at 70°C, and of 2.5 h at 80°C, incubation of 10 min at 87°C results in 70% loss of the enzyme activity, and after 10 min at 90°C no residual activity is detected); Rhodothermus marinus [Jorge 2007]
- 80 °C (the recombinant trehalase with a histidine tag at the N-terminus loses 50% of the activity after 10 min incubation at 80°C in 50 mM Bis/Tris/propane-HCl buffer (pH 6.5)); Rhodothermus marinus [Jorge 2007]
- 90 °C (half-life of native enzyme: 53 min, half-life of revcombinant enzyme: 41 min); Sulfolobus acidocaldarius [Lee 2018]
- 90 °C (purified recombinant enzyme, 5 min, inactivation); Nakaseomyces glabratus [Van Ende 2021]

Enzyme: EC 3.2.1.28: alpha,alpha-trehalase.

References:
[Mittenbuehler 1988] Mittenbuehler, K.; Holzer, H. Purification and characterization of acid trehalase from the yeast suc2 mutant [published erratum appears in J Biol Chem 1988 Nov 5; 263(31):16512] (1988), J. Biol. Chem., 263, 8537-8543.
[Yoneyama 1987] Yoneyama, Y. Purification and properties of detergent-solubilized pig kidney trehalase (1987), Arch. Biochem. Biophys., 255, 168-175.
[Morin 1987] Morin, P.R.; Potier, M. Intestinal and renal origin of trehalase activity in rabbit amniotic fluid (1987), Biochim. Biophys. Acta, 923, 371-380.
[Lopez 1985] Lopez, M.F.; Torrey, J.G. Purification and properties of trehalase in Frankia ArI3 (1985), Arch. Microbiol., 143, 209-215.
[Nakano 1985] Nakano, M.; Sacktor, B. Isolation and characterization of four forms of trehalase from rabbit kidney cortex (1985), J. Biochem., 97, 1329-1335.
[Galand 1984] Galand, G. Purification and characterization of kidney and intestinal brush-border membrane trehalases from the rabbit (1984), Biochim. Biophys. Acta, 789, 10-19.
[Bharadwaj 1999] Bharadwaj, G.; Maheshwari, R. A comparison of thermal characteristics and kinetic parameters of trehalase from a thermophilic and a mesophilic fungus (1999), FEMS Microbiol. Lett., 181, 187-193.
[Londesborough 1984] Londesborough, J.; Varimo, K. Characterization of two trehalases in baker's yeast (1984), Biochem. J., 219, 511-518.
[Killick 1983] Killick, K.A. Trehalase from the cellular slime mold Dictyostelium discoideum: purification and characterization of the homogeneous enzyme from myxamoebae (1983), Arch. Biochem. Biophys., 222, 561-573.
[Vijayakumar 1978] Vijayakumar, P.; Ross, W.; Reese, E.T. alpha,alpha-Trehalase of Trichoderma reesei (1978), Can. J. Microbiol., 24, 1280-1283.
[Nakano 1977] Nakano, M.; Sumi, Y.; Miyakawa, M. Purification and properties of trehalase from rat intestinal mucosal cells (1977), J. Biochem., 81, 1041-1049.
[Kelly 1976] Kelly, P.J.; Catley, B.J. A purification of trehalase from Saccharomyces cerevisiae (1976), Anal. Biochem., 72, 353-358.
[Talbot 1975] Talbot, B.G.; Muir, J.G.; Huber, R.E. Properties of a free and a solubilized form of bound alpha,alpha-trehalase purified from honey bee thorax (1975), Can. J. Biochem., 53, 1106-1117.
[Sasajima 1975] Sasajima, K.; Kawachi, T.; Sato, S.; Sugimura, T. Purification and properties of alpha,alpha-trehalase from the mucosa of rat small intestine (1975), Biochim. Biophys. Acta, 403, 139-146.
[van Assche 1975] van Assche, J.A.; Carlier, A.R. Some properties of trehalase from Phycomyces blakesleeanus (1975), Biochim. Biophys. Acta, 391, 154-161.
[Van Solingen 1975] Van Solingen, P.; van der Plaat, J.B. Partial purification of the protein system controlling the breakdown of trehalose in baker's yeast (1975), Biochem. Biophys. Res. Commun., 62, 553-560.
[Kalf 1958] Kalf, G.F.; Rieder, S.V. The purification and properties of trehalase (1958), J. Biol. Chem., 230, 691-698.
[Kadowaki 1996a] Kadowaki, M.K.; de Lourdes Polizeli, M.; Terenzi, H.F.; Jorge, J.A. Characterization of trehalase activities from the thermophilic fungus Scytalidium thermophilum (1996), Biochim. Biophys. Acta, 1291, 199-205.
[Biswas 1996] Biswas, N.; Ghosh, A.K. Characterization of an acid trehalase of Saccharomyces cerevisiae present in trehalase-sucrase aggregate (1996), Biochim. Biophys. Acta, 1290, 95-100.
[Mansure 1992] Mansure, J.J.; Silva, J.T.; Panek, A.D. Characterization of trehalase in Rhodotorula rubra (1992), Biochem. Int., 28, 693-700.
[Buettner 1992] Buettner, R.; Birnbaum, D. Purification and characterization of trehalase from the yeast Arxula adeninivorans (1992), Zentralbl. Mikrobiol., 147, 291-296.
[Egorova 1991] Egorova, T.A.; Khomidov, K.S. Purification and properties of membrane-bound trehalase from silkworm eggs (1991), Biokhimiya, 56, 1374-1384.
[Alizadeh 1996] Alizadeh, P.; Klionsky, D.J. Purification and biochemical characterization of the ATH1 gene product vacuolar acid trehalase, from Saccharomyces cerevisiae (1996), FEBS Lett., 391, 273-278.
[Zimmermann 1990] Zimmermann, A.L.S.; Terenzi, H.F.; Jorge, J.A. Purification and properties of an extracellular conidial trehalase from Humicola grisea var. thermoidea (1990), Biochim. Biophys. Acta, 1036, 41-46.
[De Almeida 1999] De Almeida, E.M.; de Lourdes Polizeli, M.; Terenzi, H.F.; Jorge, J.A. Biochemical characterization of a Ca2+-dependent acid trehalase activity from the thermophilic fungus Chaetomium thermophilum var. coprophilum (1999), FEMS Microbiol. Lett., 171, 11-15.
[Horlacher 1996] Horlacher, R.; Uhland, K.; Klein, W.; Ehrmann, M.; Boos, W. Characterization of a cytoplasmic trehalase of Escherichia coli (1996), J. Bacteriol., 178, 6250-6257.
[Nakano 1994] Nakano, H.; Moriwaki, M.; Washino, T.; Kino, T.; Yoshizumi, H.; Kitahara, S. Purification and some properties of a trehalase from a green alga, Lobosphaera sp. (1994), Biosci. Biotechnol. Biochem., 58, 1430-1434.
[Herzog 1990] Herzog, R.M.; Galinski, E.A.; Trueper, H.G. Degradation of the compatible solute trehalose in Ectothiorhodospira halochloris: isolation and characterization of trehalase (1990), Arch. Microbiol., 153, 600-606.
[Lee 2001] Lee, J.H.; Tsuji, M.; Nakamura, M.; Nishimoto, M.; Okuyama, M.; Mori, H.; Kimura, A.; Matsui, H.; Chiba, S. Purification and identification of the essential ionizable groups of honeybee, Apis mellifera L., trehalase (2001), Biosci. Biotechnol. Biochem., 65, 2657-2665.
[Dmitryjuk 2003] Dmitryjuk, M.; Zoltowska, K. Purification and characterization of acid trehalase from muscle of Ascaris suum (Nematoda) (2003), Comp. Biochem. Physiol. B, 136, 61-69.
[Yarar 2000] Yarar, S.; Hamamci, H.; Bakir, U. Partial purification and characterization of neutral trehalase from commercial bakers' yeast, Saccharomyces cerevisiae (2000), J. Food Biochem., 24, 443-451.
[Murata 2001] Murata, M.; Nagai, M.; Takao, M.; Suzuki, A.; Sakai, T.; Terashita, T. Purification and characterization of an extracellular acid trehalase from Lentinula edodes (2001), Mycoscience, 42, 479-482.
[Wisser 2000] Wisser, G.; Guttenberger, M.; Hampp, R.; Nehls, U. Identification and characterization of an extracellular acid trehalase from the ectomycorrhizal fungus Amanita muscaria (2000), New Phytol., 146, 169-175.
[Wolska-Mitaszko 2005] Wolska-Mitaszko, B.; Molestak, E.; Malek, W. Properties of trehalase from different organs of alfalfa, Medicago sativa (2005), Acta Physiol. Plant., 27, 53-60.
[Lucio-Eterovic 2005a] Lucio-Eterovic, A.K.B.; Jorge, J.A.; Polizeli, M.de L.T.M.; Terenzi, H.F. Biochemical characterisation of the trehalase of thermophilic fungi: an enzyme with mixed properties of neutral and acid trehalase (2005), Biochim. Biophys. Acta, 1723, 201-207.
[Silva 2006] Silva, M.C.P.; Terra, W.R.; Ferreira, C. Absorption of toxic beta-glucosides produced by plants and their effects on tissue trehalase from insects (2006), Comp. Biochem. Physiol. B, 143, 367-373.
[Martins 2006] Martins, A.S.; Peixoto, D.; Paiva, L.M.C.; Panek, A.D.; Paiva, C.L.A. A simple method for obtaining reusable reactors containing immobilized trehalase: characterization of a crude trehalase preparation immobilized on chitin particles (2006), Enzyme Microb. Technol., 38, 486-492.
[de Aquino 2005] de Aquino, A.C.M.; Peixoto-Nogueira, S.C.; Jorge, J.A.; Terenzi, H.F.; Polizeli, M.de L. Characterization of an acid trehalase produced by the thermotolerant fungus Rhizopus microsporus var. rhizopodiformis: biochemical properties and immunochemical localisation (2005), FEMS Microbiol. Lett., 251, 169-175.
[Dmitryjuk 2005] Dmitryjuk, M.; Zoltowska, K.; Lopienska-Biernat, E. The properties of trehalose hydrolyzing enzymes from tissues extracts of Ascaris suum (Nematoda) (2005), Helminthologia, 42, 15-20.
[Silva 2004] Silva, M.C.P.; Terra, W.R.; Ferreira, C. The role of carboxyl, guanidine and imidazole groups in catalysis by a midgut trehalase purified from an insect larvae (2004), Insect Biochem. Mol. Biol., 34, 1089-1099.
[Pedreno 2004] Pedreno, Y.; Maicas, S.; Arguelles, J.C.; Sentandreu, R.; Valentin, E. The ATC1 gene encodes a cell wall-linked acid trehalase required for growth on trehalose in Candida albicans (2004), J. Biol. Chem., 279, 40852-40860.
[Garcia 2005] Garcia, N.A.T.; Iribarne, C.; Lopez, M.; Herrera-Cervera, J.A.; Lluch, C. Physiological implications of trehalase from Phaseolus vulgaris root nodules: partial purification and characterization (2005), Plant Physiol. Biochem., 43, 355-361.
[Jules 2008] Jules, M.; Beltran, G.; Francois, J.; Parrou, J.L. New insights into trehalose metabolism by Saccharomyces cerevisiae: NTH2 encodes a functional cytosolic trehalase, and deletion of TPS1 reveals Ath1p-dependent trehalose mobilization (2008), Appl. Environ. Microbiol., 74, 605-614.
[Lee 2007] Lee, J.H.; Saito, S.; Mori, H.; Nishimoto, M.; Okuyama, M.; Kim, D.; Wongchawalit, J.; Kimura, A.; Chiba, S. Molecular cloning of cDNA for trehalase from the European honeybee, Apis mellifera L., and its heterologous expression in Pichia pastoris (2007), Biosci. Biotechnol. Biochem., 71, 2256-2265.
[Jorge 2007] Jorge, C.D.; Sampaio, M.M.; Hreggvidsson, G.O.; Kristjanson, J.K.; Santos, H. A highly thermostable trehalase from the thermophilic bacterium Rhodothermus marinus (2007), Extremophiles, 11, 115-122.
[Carroll 2007] Carroll, J.D.; Pastuszak, I.; Edavana, V.K.; Pan, Y.T.; Elbein, A.D. A novel trehalase from Mycobacterium smegmatis - purification, properties, requirements (2007), FEBS J., 274, 1701-1714.
[Zhao 2006] Zhao, H.; Charnley, A.K.; Wang, Z.; Yin, Y.; Li, Z.; Li, Y.; Cao, Y.; Peng, G.; Xia, Y. Identification of an extracellular acid trehalase and its gene involved in fungal pathogenesis of Metarhizium anisopliae (2006), J. Biochem., 140, 319-327.
[Huang 2006] Huang, J.; Furusawa, T.; Sadakane, K.; Sugimura, Y. Purification and properties of two types of soluble trehalases from embryonic larvae of the silkworm, Bombyx mori (2006), J. Insect Biotechnol. Sericol., 75, 1-8.
[Vicente-Soler 2007] Vicente-Soler, J.; Soto, T.; Madrid, M.; Nunez, A.; Cansado, J.; Gacto, M. Solubilization and characterization of a cell wall-bound trehalase from ascospores of the fission yeast Schizosaccharomyces pombe (2007), Microbiol. Res., 164, 304-311.
[Liu 2007] Liu, Y.; Wang, Z.; Yin, Y.; Cao, Y.; Zhao, H.; Xia, Y. Expression, purification, and characterization of recombinant Metarhizium anisopliae acid trehalase in Pichia pastoris (2007), Protein Expr. Purif., 54, 66-72.
[Sanchez-Fresneda 2009] Sanchez-Fresneda, R.; Gonzalez-Parraga, P.; Esteban, O.; Laforet, L.; Valentin, E.; Argueelles, J.C. On the biochemical classification of yeast trehalases: Candida albicans contains two enzymes with mixed features of neutral and acid trehalase activities (2009), Biochem. Biophys. Res. Commun., 383, 98-102.
[Tang 2008] Tang, B.; Chen, X.; Liu, Y.; Tian, H.; Liu, J.; Hu, J.; Xu, W.; Zhang, W. Characterization and expression patterns of a membrane-bound trehalase from Spodoptera exigua (2008), BMC Mol. Biol., 9, 51.
[de Almeida 2009] de Almeida, F.M.; Bonini, B.M.; Beton, D.; Jorge, J.A.; Terenzi, H.F.; da Silva, A.M. Heterologous expression in Escherichia coli of Neurospora crassa neutral trehalase as an active enzyme (2009), Protein Expr. Purif., 65, 185-189.
[Yoshida 2009] Yoshida, T.; Sakamoto, T. Water-stress induced trehalose accumulation and control of trehalase in the cyanobacterium Nostoc punctiforme IAM M-15 (2009), J. Gen. Appl. Microbiol., 55, 135-145.
[Mori 2009] Mori, H.; Lee, J.H.; Okuyama, M.; Nishimoto, M.; Ohguchi, M.; Kim, D.; Kimura, A.; Chiba, S. Catalytic reaction mechanism based on alpha-secondary deuterium isotope effects in hydrolysis of trehalose by European honeybee trehalase (2009), Biosci. Biotechnol. Biochem., 73, 2466-2473.
[He 2009] He, S.; Bystricky, K.; Leon, S.; Francois, J.M.; Parrou, J.L. The Saccharomyces cerevisiae vacuolar acid trehalase is targeted at the cell surface for its physiological function (2009), FEBS J., 276, 5432-5446.
[Silva 2009] Silva, M.C.; Ribeiro, A.F.; Terra, W.R.; Ferreira, C. Sequencing of Spodoptera frugiperda midgut trehalases and demonstration of secretion of soluble trehalase by midgut columnar cells (2009), Insect Mol. Biol., 18, 769-784.
[Gu 2009] Gu, J.; Shao, Y.; Zhang, C.; Liu, Z.; Zhang, Y. Characterization of putative soluble and membrane-bound trehalases in a hemipteran insect, Nilaparvata lugens (2009), J. Insect Physiol., 55, 997-1002.
[Jin 2009] Jin, L.; Zheng, Y. Inhibitory effects of validamycin compounds on the termites trehalase (2009), Pestic. Biochem. Physiol., 95, 28-32.
[Chen 2010] Chen, J.; Tang, B.; Chen, H.; Yao, Q.; Huang, X.; Chen, J.; Zhang, D.; Zhang, W. Different functions of the insect soluble and membrane-bound trehalase genes in chitin biosynthesis revealed by RNA interference (2010), PLoS ONE, 5, e10133.
[Forcella 2010] Forcella, M.; Cardona, F.; Goti, A.; Parmeggiani, C.; Cipolla, L.; Gregori, M.; Schirone, R.; Fusi, P.; Parenti, P. A membrane-bound trehalase from Chironomus riparius larvae: purification and sensitivity to inhibition (2010), Glycobiology, 20, 1186-1195.
[Ujita 2011] Ujita, M.; Yamanaka, M.; Maeno, Y.; Yoshida, K.; Ohshio, W.; Ueno, Y.; Banno, Y.; Fujii, H.; Okumura, H. Expression of active and inactive recombinant soluble trehalase using baculovirus-silkworm expression system and their glycan structures (2011), J. Biosci. Bioeng., 111, 22-25.
[Liu 2011] Liu, Q.; Ying, S.H.; Feng, M.G. Characterization of Beauveria bassiana neutral trehalase (BbNTH1) and recognition of crucial stress-responsive elements to control its expression in response to multiple stresses (2011), Microbiol. Res., 166, 282-293.
[Lahiri 2012] Lahiri, S.; Basu, A.; Sengupta, S.; Banerjee, S.; Dutta, T.; Soren, D.; Chattopadhyay, K.; Ghosh, A.K. Purification and characterization of a trehalase-invertase enzyme with dual activity from Candida utilis (2012), Arch. Biochem. Biophys., 522, 90-99.
[Santos 2012] Santos, R.; Alves-Bezerra, M.; Rosas-Oliveira, R.; Majerowicz, D.; Meyer-Fernandes, J.R.; Gondim, K.C. Gene identification and enzymatic properties of a membrane-bound trehalase from the ovary of Rhodnius prolixus (2012), Arch. Insect Biochem. Physiol., 81, 199-213.
[Zou 2013] Zou, Q.; Wei, P.; Xu, Q.; Zheng, H.Z.; Tang, B.; Wang, S.G. cDNA cloning and characterization of two trehalases from Spodoptera litura (Lepidoptera; Noctuidade) (2013), Genet. Mol. Res., 12, 901-915.
[Gomez 2013] Gomez, A.; Cardoso, C.; Genta, F.A.; Terra, W.R.; Ferreira, C. Active site characterization and molecular cloning of Tenebrio molitor midgut trehalase and comments on their insect homologs (2013), Insect Biochem. Mol. Biol., 43, 768-780.
[Kord 2013] Kord, M.; Youssef, E.; Ahmed, H.; Qaid, E. Purification and characterization of trehalase from seeds of chickpea (Cicer arietinum L.) (2013), Turk. J. Biol., 37, 661-669.
[Cardello 1994] Cardello, L.; Terenzi, H. F.; Jorge, J. A. A cytosolic trehalase from the thermophilic fungus Humicola grisea var. thermoidea (1994), Microbiology, 140, 1671-1677.
[Kadowaki 1996b] Kadowaki, M.K.; Polizeli, M.L.; Terenzi, H.F.; Jorge, J.A. Characterization of trehalase activities from the thermophilic fungus Scytalidium thermophilum (1996), Biochim. Biophys. Acta, 1291, 199-205 .
[Lucio-Eterovic 2005b] Lucio-Eterovic, A.K.; Jorge, J.A.; Polizeli, M.d.e. .L.; Terenzi, H.F. Biochemical characterisation of the trehalase of thermophilic fungi an enzyme with mixed properties of neutral and acid trehalase (2005), Biochim. Biophys. Acta, 1723, 201-207 .
[Maicas 2016] Maicas, S.; Guirao-Abad, J.; Argüelles, J. Yeast trehalases Two enzymes, one catalytic mission (2016), Biochim. Biophys. Acta, 1860, 2249-2254 .
[Cheng 2016] Cheng, Q.; Gao, H.; Hu, N. A trehalase from Zunongwangia sp. characterization and improving catalytic efficiency by directed evolution (2016), BMC Biotechnol., 16, 9 .
[Adhav 2019] Adhav, A.; Harne, S.; Bhide, A.; Giri, A.; Gayathri, P.; Joshi, R. Mechanistic insights into enzymatic catalysis by trehalase from the insect gut endosymbiont Enterobacter cloacae (2019), FEBS J., 286, 1700-1716 .
[Adhav 2018] Adhav, A.S.; Kokane, S.R.; Joshi, R.S. Functional characterization of Helicoverpa armigera trehalase and investigation of physiological effects caused due to its inhibition by validamycin A formulation (2018), Int. J. Biol. Macromol., 112, 638-647 .
[Ai 2018a] Ai, D.; Cheng, S.; Chang, H.; Yang, T.; Wang, G.; Yu, C. Gene cloning, prokaryotic expression, and biochemical characterization of a soluble trehalase in Helicoverpa armigera Huebner (Lepidoptera Noctuidae) (2018), J. Insect Sci., 18, 22.
[Lee 2018] Lee, J.; Lee, A.; Moon, K.; Choi, K.H.; Cha, J. Saci_1816 A Trehalase that catalyzes trehalose degradation in the thermoacidophilic crenarchaeon Sulfolobus acidocaldarius (2018), J. Microbiol. Biotechnol., 28, 909-916 .
[Ai 2018b] Ai, D.; Cheng, S.; Chang, H.; Yang, T.; Wang, G.; Yu, C. Gene cloning, prokaryotic expression, and biochemical characterization of a soluble trehalase in Helicoverpa armigera Huebner (Lepidoptera Noctuidae) (2018), J. Insect Sci., 18, 22 .
[Sakaguchi 2020] Sakaguchi, M. Diverse and common features of trehalases and their contributions to microbial trehalose metabolism (2020), Appl. Microbiol. Biotechnol., 104, 1837-1847.
[Van Ende 2021] Van Ende, M.; Timmermans, B.; Vanreppelen, G.; Siscar-Lewin, S.; Fischer, D.; Wijnants, S.; Romero, C.L.; Yazdani, S.; Rogiers, O.; Demuyser, L.; Van Zeebroeck, G.; Cen, Y.; Kuchler, K.; Brunke, S.; Van Dijck, P. The involvement of the Candida glabrata trehalase enzymes in stress resistance and gut colonization (2021), Virulence, 12, 329-345.